Pathway: chitin degradation
Organism: Escherichia coli O157:H7

Class: Glycan degradation

Member: Chitooligosaccharide deacetylase, gene chbG (Z2763), UniProt Q8XE10, EC 3.5.1.105
  N,N'-diacetylchitobiose + H2O = N-acetyl-beta-D-glucosaminyl-(1->4)-D-glucosamine + acetate [RHEA:27469]
  diacetylchitobiose-6'-phosphate + H2O = N'-monoacetylchitobiose-6'-phosphate + acetate [RHEA:35083]
  Cofactors: Mg(2+)
  Location: Cytoplasm
  Function: Involved in the degradation of chitin. ChbG is essential for growth on the acetylated chitooligosaccharides chitobiose and chitotriose but is dispensable for growth on cellobiose and chitosan dimer, the deacetylated form of chitobiose. Deacetylation of chitobiose-6-P and chitotriose-6-P is necessary for both the activation of the chb promoter by the regulatory protein ChbR and the hydrolysis of phosphorylated beta-glucosides by the phospho-beta-glucosidase ChbF. Catalyzes the removal of only one acetyl group from chitobiose-6-P to yield monoacetylchitobiose-6-P, the inducer of ChbR and the substrate of ChbF.
  Evidence for the pathway: by sequence model
